Pathway figure: Vitamin D signalling pathway leading to cathelicidin synthesis
Paper: Immunomodulatory effects of cathelicidin in the gut–brain axis: A novel link between mucosal immunity and neuroinflammation. Mehrdad Nourizadeh, et al. Exp Physiol. 2026 Apr;111(4). PMC13140344, F3

Caption: Vitamin D signalling pathway leading to cathelicidin synthesis. TLR activation by PAMPs induces CYP27B1 expression, converting 25(OH)D to 1,25(OH)2D, which forms a VDR‐RXR complex. This complex activates VDRE in the nucleus, promoting cathelicidin transcription and protein synthesis. Abbreviations: 1,25(OH)2D, 1,25‐dihydroxyvitamin D; 25(OH)D, 25‐hydroxyvitamin D; CYP27B1, cytochrome P450 family 27 subfamily B member 1; PAMPs, pathogen‐associated molecular patterns; RXR, retinoid X receptor; TLR, toll‐like receptor; VDR, vitamin D receptor; VDRE, vitamin D response element
